dalcetrapib
organism not stated, Comparative Toxicogenomics Database, MeSH C411602

Dalcetrapib results in decreased activity of protein:
- CETP (PMID 20645987)
